Sensor histidine kinase YpdA (ypdA, b2380, UniProt P0AA93)

Organism: Escherichia coli K-12 MG1655
EC: 2.7.13.3
General function: signal transduction by protein phosphorylation
Specific function: Member of the two-component regulatory system YpdA/YpdB involved in carbon control network. Activates YpdB by phosphorylation in response to extracellular pyruvate.

Gene Ontology:
Function: ATP binding; cell wall organization; cellular response to nutrient; integral component of membrane; intracellular; phosphorelay sensor kinase activity; phosphorelay signal transduction system; plasma membrane; signal transduction by protein phosphorylation